Olanzapine
organism not stated, Comparative Toxicogenomics Database, MeSH D000077152

Olanzapine binds to protein:
- DRD2, DRD4 (PMID 9754850)

Olanzapine results in increased expression of mRNA:
- SOD1 (PMID 12868070)
